Organism: Homo sapiens
Source: CollecTRI2
Regulator class: candidate transcription cofactor
Content: signed links from curated resources and from text mining of abstracts (ExTRI2); counts in brackets are statements of an increase or a decrease

Activated targets (1):
- CREB1 (cAMP responsive element binding protein 1): ExTRI2 (2 up, 0 down); PMID 19578717

Regulator: ZCCHC12 (zinc finger CCHC-type containing 12)
